Pathway: tricarboxylic acid cycle
Organism: Staphylococcus haemolyticus (strain JCSC1435)

Class: Carbohydrate metabolism

Sub-pathway: (S)-malate from fumarate
Step 1 of 1: Fumarate hydratase class II, gene fumC (SH1111), UniProt Q4L7F5, EC 4.2.1.2
  (S)-malate = fumarate + H2O [RHEA:12460]
  Location: Cytoplasm
  Function: Involved in the TCA cycle. Catalyzes the stereospecific interconversion of fumarate to L-malate.
  Evidence for the pathway: by sequence model

Sub-pathway: succinate from succinyl-CoA (ligase route)
Step 1 of 1: Succinate--CoA ligase [ADP-forming] subunit beta, gene sucC (SH1668), UniProt Q4L5U8, EC 6.2.1.5
  succinyl-CoA + ADP + phosphate => succinate + ATP + CoA [RHEA:17661]
  succinyl-CoA + GDP + phosphate => GTP + succinate + CoA [RHEA:22120]
  Cofactors: Mg(2+)
  Function: Succinyl-CoA synthetase functions in the citric acid cycle (TCA), coupling the hydrolysis of succinyl-CoA to the synthesis of either ATP or GTP and thus represents the only step of substrate-level phosphorylation in the TCA. The beta subunit provides nucleotide specificity of the enzyme and binds the substrate succinate, while the binding sites for coenzyme A and phosphate are found in the alpha subunit.
  Evidence for the pathway: by sequence model
